T-box(Lys) regulon
Bacillus halodurans C-125, RegPrecise 3

Biological process: Amino acid metabolism
Effector: Lys-tRNA
Regulator family: RF00230
Regulog: T-box(Lys) - Bacillales
Regulator type: RNA regulatory element
Size: 1 genes in 1 operons
Method: comparative genomics reconstruction; positions are relative to the first gene's start codon

Regulated operons:
- lysX. Element: CTAACACGCGATGAA... at -331 (score 108.2). Genes: lysX (BH0807): Lysine permease, MFS family.
